MNXR144820: UDP-glucosyltransferase (triglucosyl)

Reaction: UDP + a 1,2-diacyl-3-O-[beta-D-glucopyranosyl-(1->6)-O-beta-D-glucopyranosyl-(1->6)-beta-D-glucopyranosyl]-sn-glycerol = UDP-alpha-D-glucose + d12dg_BS
Not balanced or not checked.
Compounds:
- UDP (MNXM1102128; chebi:58223), C9H11N2O12P2, charge -3, SMILES O=C1C=CN([C@@H]2O[C@H](COP(=O)([O-])OP(=O)([O-])[O-])[C@@H](O)[C@H]2O)C(=O)N1
- a 1,2-diacyl-3-O-[beta-D-glucopyranosyl-(1->6)-O-beta-D-glucopyranosyl-(1->6)-beta-D-glucopyranosyl]-sn-glycerol (MNXM7792; metacycM:diacyl-3-Glc-16-Glc-16-Glc-glycerol), C23H36O20*2, charge 0, SMILES [*]C(=O)OC[C@H](CO[C@@H]1O[C@H](CO[C@@H]2O[C@H](CO[C@@H]3O[C@H](CO)[C@@H](O)[C@H](O)[C@H]3O)[C@@H](O)[C@H](O)[C@H]2O)[C@@H](O)[C@H](O)[C@H]1O)OC([*])=O
- UDP-alpha-D-glucose (MNXM1364019; chebi:58885), C15H22N2O17P2, charge -2, SMILES O=C1C=CN([C@@H]2O[C@H](COP(=O)([O-])OP(=O)([O-])O[C@H]3O[C@H](CO)[C@@H](O)[C@H](O)[C@H]3O)[C@@H](O)[C@H]2O)C(=O)N1
- d12dg_BS (MNXM5117; seedM:cpd11428)

The same reaction in each source database:
- ModelSEED rxn12669 (UDP-glucosyltransferase (triglucosyl); UGT3): UDP-glucose + d12dg_BS = UDP + H+ + t12dg_BS
